Foxm1: innate immunity interactions
Curated in InnateDB. Organism: Mus musculus.

- Complex of 3 interactors (physical association). chromatin immunoprecipitation assay, heart, PMID 17366632